Left side:
- (+)-costunolide [costunolide]: CHEBI:3900; formula C15H20O2, charge 0; SMILES C=C1C(=O)O[C@@H]2/C=C(\C)CC/C=C(\C)CC[C@@H]12
- reduced [NADPH--hemoprotein reductase]: GENERIC:11964; reactive part FMNH2 (CHEBI:57618)
- O2 [dioxygen]: CHEBI:15379; formula O2, charge 0; SMILES O=O
Right side:
- parthenolide: CHEBI:7939; formula C15H20O3, charge 0; SMILES C=C1C(=O)O[C@@H]2[C@H]3O[C@]3(C)CC/C=C(\C)CC[C@@H]12
- oxidized [NADPH--hemoprotein reductase]: GENERIC:11965; reactive part FMN (CHEBI:58210)
- H2O [water]: CHEBI:15377; formula H2O, charge 0; SMILES O
- H(+) [hydron]: CHEBI:15378; formula H, charge 1; SMILES [H+]
Reaction SMILES (left to right): C=C1C(=O)O[C@@H]2/C=C(\C)CC/C=C(\C)CC[C@@H]12.CC1=C(C)C=C2C(=C1)NC1=C(NC(=O)NC1=O)N2C[C@H](O)[C@H](O)[C@H](O)COP(=O)([O-])[O-].O=O>>[H][C@]12O[C@]1(C)CC/C=C(\C)CC[C@@]1([H])C(=C)C(=O)O[C@]21[H].CC1=C(C)C=C2C(=C1)/N=C1/C(=O)[N-]C(=O)N=C1N2C[C@H](O)[C@H](O)[C@H](O)COP(=O)([O-])[O-].[H]O[H].[H+]
Status: approved, chemically balanced.

Enzymes curated in Swiss-Prot (1 proteins, 1 organisms):
- Tanacetum parthenium (Feverfew) (Matricaria parthenium): CYP71CA1, Parthenolide synthase (X2EVV9; physiological direction left-to-right; experimental; PMID:24704560)

Literature: PMID:24704560

These participants make up RHEA:61320: (+)-costunolide + reduced [NADPH--hemoprotein reductase] + O2 = parthenolide + oxidized [NADPH--hemoprotein reductase] + H2O + H(+)
Gene Ontology function: GO:0102626 parthenolide synthase activity
